OXSR1 (oxidative stress responsive kinase 1)
Homo sapiens, PhosphoSitePlus kinase-substrate dataset

Notation: residue and position, then seven residues on each side, with modifiable residues in lower case

Substrates (6):
- MAPT (microtubule associated protein tau): S324 kVTskCGsLGNIHHk in Tubulin-binding (in vitro); T30 RKDQGGytMHQDQEG (in vitro)
- SLC12A1 (solute carrier family 12 member 1): T105 LQtFGHNtMDAVPKI in AA_permease_N (in vivo); T118 KIEYYRNtGsISGPK in AA_permease_N (in vitro); S120 EYYRNtGsISGPKVN in AA_permease_N (in vitro); T95 AYDsHTNtYYLQtFG in AA_permease_N (in vivo and in vitro); T100 TNtYYLQtFGHNtMD in AA_permease_N (in vivo and in vitro)
- SMAD2 (SMAD family member 2): T220 QSNYIPEtPPPGYIS (in vivo and in vitro)
- SLC12A2 (solute carrier family 12 member 2): T207 YYDtHTNtyYLRtFG in AA_permease_N (in vivo and in vitro); T212 TNtyYLRtFGHNtMD in AA_permease_N (in vivo and in vitro); T230 RIDHyRHtAAQLGEk in AA_permease_N (in vitro); T203 HQHYYYDtHTNtyYL in AA_permease_N (in vivo and in vitro); T217 LRtFGHNtMDAVPRI in AA_permease_N (in vitro)
- SLC12A3 (solute carrier family 12 member 3): T60 MRtFGYNtIDVVPtY in AA_permease_N (in vitro); S73 tYEHyANstQPGEPR in AA_permease_N (in vitro); T46 SSHPSHLtHSStFCM in AA_permease_N (in vitro); T55 SStFCMRtFGYNtID in AA_permease_N (in vitro)
- SMAD3 (SMAD family member 3): T179 PQSNIPEtPPPGYLS (in vivo and in vitro)
